A compound

## Properties
  Formula: C35H42N2O9
  Exact mass: 634.2890
  Mol weight: 634.71

## Classification
  Phytochemical compounds > Alkaloids > Alkaloids derived from tryptophan and anthranilic acid > Indole alkaloids

Name of this compound: Rescinnamine
KEGG compound C06540

## Comment
  Same as: D00198

## Cross-references
  CAS: 24815-24-5
  PubChem: 8770
  ChEBI: 28572
  KNApSAcK: C00001762
  J-GLOBAL: J3.476B
